4'-O-Methyl-trans-resveratrol
KEGG compound C22988

[Properties]
Formula: C15H14O3
Exact mass: 242.0943
Mol weight: 242.27

[Reactions]
S-Adenosyl-L-methionine + Resveratrol <=> S-Adenosyl-L-homocysteine + 4'-O-Methyl-trans-resveratrol (R13428, EC 2.1.1.399)

[Pathways]
Stilbenoid, diarylheptanoid and gingerol biosynthesis (map00945)

[Cross-references]
CAS: 33626-08-3
PubChem: 505028094
